PLA2G3 (Homo sapiens): relations recorded in KEGG
Pathway Commons derived these pairs by rule from the database's reactions. Any PMIDs belong to those reactions, and may not test the pair.

PLA2G3 catalyses a step that follows the step catalysed by ACAA1; ACOT12; ACOT4; AWAT2; CPT1A; CPT1B; CPT1C; CPT2; DLAT; ELOVL6; GCAT; GNPNAT1; LRAT; PIGG; SOAT1.
PLA2G3 catalyses a step that precedes the step catalysed by AACS; AASDHPPT; ACAA1; ACER3; ALDH3A1; ALDH3A2; AWAT2; CPT1A; CPT1B; CPT1C; CPT2; DLAT; ELOVL6; GCAT; LRAT; SOAT1.